MNXR178664: TRANS-RXN0-446.cp

Reaction: N-acetyl-D-mannosamine 6-phosphate [side 1] + pyruvate [side 1] = 2 H(+) [side 1] + N-acetyl-beta-D-mannosamine [side 2] + phosphoenolpyruvate [side 1]
Mass and charge balanced. Transport between compartments.

The same reaction in each source database:
- ModelSEED rxn29181 (TRANS-RXN0-446.cp): Phosphoenolpyruvate [inside] + N-acetyl-beta-D-mannosamine [outside] = Pyruvate [inside] + N-Acetylmannosamine 6-phosphate [inside]
